Organism: Pseudomonas aeruginosa PAO1
Location: Cytoplasmic Membrane

Gene Ontology:
Component: membrane

Protein: conserved hypothetical protein (PA2101)